Organism: Tolumonas auensis (strain DSM 9187 / NBRC 110442 / TA 4)

Sub-pathway: D-glyceraldehyde 3-phosphate and glycerone phosphate from D-glucose
Step 2 of 4: Glucose-6-phosphate isomerase, gene pgi (Tola_0281), UniProt C4L8P1, EC 5.3.1.9
  alpha-D-glucose 6-phosphate = beta-D-fructose 6-phosphate [RHEA:11816]
  Location: Cytoplasm
  Evidence for the pathway: by sequence model
Step 3 of 4: ATP-dependent 6-phosphofructokinase, gene pfkA (Tola_1457), UniProt C4LEQ5, EC 2.7.1.11
  beta-D-fructose 6-phosphate + ATP = beta-D-fructose 1,6-bisphosphate + ADP + H(+) [RHEA:16109]
  Cofactors: Mg(2+)
  Regulation: Allosterically activated by ADP and other diphosphonucleosides, and allosterically inhibited by phosphoenolpyruvate.
  Location: Cytoplasm
  Evidence for the pathway: by sequence model

Sub-pathway: pyruvate from D-glyceraldehyde 3-phosphate
Step 2 of 5: Phosphoglycerate kinase, gene pgk (Tola_1257), UniProt C4LE53, EC 2.7.2.3
  (2R)-3-phosphoglycerate + ATP = (2R)-3-phospho-glyceroyl phosphate + ADP [RHEA:14801]
  Location: Cytoplasm
  Evidence for the pathway: by sequence model
Step 4 of 5: Enolase, gene eno (Tola_2742), UniProt C4LBR1, EC 4.2.1.11
  (2R)-2-phosphoglycerate = phosphoenolpyruvate + H2O [RHEA:10164]
  Cofactors: Mg(2+)
  Location: Cytoplasm. Secreted. Cell surface
  Evidence for the pathway: by sequence model

Pathway: glycolysis (carbohydrate degradation) in Tolumonas auensis (strain DSM 9187 / NBRC 110442 / TA 4).
